Organism: Thermosynechococcus vestitus (strain NIES-2133 / IAM M-273 / BP-1)

Sub-pathway: 7,8-dihydroneopterin triphosphate from GTP
Step 1 of 1: GTP cyclohydrolase 1, gene folE (tll1309), UniProt Q8DJB8, EC 3.5.4.16
  GTP + H2O = 7,8-dihydroneopterin 3'-triphosphate + formate + H(+) [RHEA:17473]
  Evidence for the pathway: by sequence model

Pathway: 7,8-dihydroneopterin triphosphate biosynthesis (cofactor biosynthesis) in Thermosynechococcus vestitus (strain NIES-2133 / IAM M-273 / BP-1).
